Reaction: reduced [NADPH--hemoprotein reductase] (MNXM1090405) + O2 (MNXM735438) + 15,16-epoxydolabrene (MNXM746534) = oxidized [NADPH--hemoprotein reductase] (MNXM1090406) + 3beta-hydroxy-15,16-epoxydolabrene (MNXM746533) + H2O (WATER)
Not balanced or not checked.

The same reaction in each source database:
- Rhea: 15,16-epoxydolabrene + reduced [NADPH--hemoprotein reductase] + O2 = 3beta-hydroxy-15,16-epoxydolabrene + oxidized [NADPH--hemoprotein reductase] + H2O + H(+)

Names: dolabradiene monooxygenase
EC numbers: 1.14.14.159 (dolabradiene monooxygenase)
Source identifiers: Rhea 57520
MetaNetX MNXR170933
